carboxylate reductase (NADP(+))
Rhea reaction RHEA:19229

Enzyme classification: EC 1.2.1.30, carboxylate reductase (NADP(+))
Equation: an aromatic aldehyde + AMP + diphosphate + NADP(+) = an aromatic carboxylate + NADPH + ATP + H(+)
Left side:
- an aromatic aldehyde [arenecarbaldehyde]: CHEBI:33855; formula CHOR, charge 0; SMILES *C=O
- AMP [adenosine 5'-monophosphate(2−)]: CHEBI:456215; formula C10H12N5O7P, charge -2; SMILES Nc1ncnc2c1ncn2[C@@H]1O[C@H](COP(=O)([O-])[O-])[C@@H](O)[C@H]1O
- diphosphate [diphosphate(3−)]: CHEBI:33019; formula HO7P2, charge -3; SMILES O=P([O-])([O-])OP(=O)([O-])O
- NADP(+) [NADP(3−)]: CHEBI:58349; formula C21H25N7O17P3, charge -3; SMILES NC(=O)c1ccc[n+]([C@@H]2O[C@H](COP(=O)([O-])OP(=O)([O-])OC[C@H]3O[C@@H](n4cnc5c(N)ncnc54)[C@H](OP(=O)([O-])[O-])[C@@H]3O)[C@@H](O)[C@H]2O)c1
Right side:
- an aromatic carboxylate [aromatic carboxylate]: CHEBI:91007; formula CO2R, charge -1; SMILES *C(=O)[O-]
- NADPH [NADPH(4−)]: CHEBI:57783; formula C21H26N7O17P3, charge -4; SMILES NC(=O)C1=CN([C@@H]2O[C@H](COP(=O)([O-])OP(=O)([O-])OC[C@H]3O[C@@H](n4cnc5c(N)ncnc54)[C@H](OP(=O)([O-])[O-])[C@@H]3O)[C@@H](O)[C@H]2O)C=CC1
- ATP [ATP(4−)]: CHEBI:30616; formula C10H12N5O13P3, charge -4; SMILES Nc1ncnc2c1ncn2[C@@H]1O[C@H](COP(=O)([O-])OP(=O)([O-])OP(=O)([O-])[O-])[C@@H](O)[C@H]1O
- H(+) [hydron]: CHEBI:15378; formula H, charge 1; SMILES [H+]
Reaction SMILES (left to right): *C([H])=O.NC1=NC=NC2=C1N=CN2[C@@H]1O[C@H](COP(=O)([O-])[O-])[C@@H](O)[C@H]1O.O=P([O-])([O-])OP(=O)([O-])O.NC(=O)C1=CC=C[N+]([C@@H]2O[C@H](COP(=O)([O-])OP(=O)([O-])OC[C@H]3O[C@@H](N4C=NC5=C4N=CN=C5N)[C@H](OP(=O)([O-])[O-])[C@@H]3O)[C@@H](O)[C@H]2O)=C1>>*C(=O)[O-].NC1=NC=NC2=C1N=CN2[C@@H]1O[C@H](COP(=O)([O-])OP(=O)([O-])OP(=O)([O-])[O-])[C@@H](O)[C@H]1O.NC(=O)C1=CN([C@@H]2O[C@H](COP(=O)([O-])OP(=O)([O-])OC[C@H]3O[C@@H](N4C=NC5=C4N=CN=C5N)[C@H](OP(=O)([O-])[O-])[C@@H]3O)[C@@H](O)[C@H]2O)C=CC1.[H+]
Status: approved, chemically balanced.
Gene Ontology function: GO:0047683 aryl-aldehyde dehydrogenase (NADP+) activity
Cross-references: MetaCyc 1.2.1.30-RXN; KEGG R01490
Comment: Cited in: "Biocatalytic reduction of carboxylic acids." Venkitasubramanian P., Daniels L., Rosazza J.P. (In) Patel R. (eds.); Biocatalysis in Pharmaceutical and Biotechnology Industries, pp.425-440, CRC Press LLC, Boca Raton (2006)
Specific form of: a carboxylate + NADPH + ATP + H(+) = an aldehyde + AMP + diphosphate + NADP(+) (RHEA:50916)
General form of 11 reaction(s):
- benzoate + NADPH + ATP + H(+) = benzaldehyde + AMP + diphosphate + NADP(+) (RHEA:68868)
- (E)-cinnamate + NADPH + ATP + H(+) = (E)-cinnamaldehyde + AMP + diphosphate + NADP(+) (RHEA:68872)
- piperonylate + NADPH + ATP + H(+) = piperonal + AMP + diphosphate + NADP(+) (RHEA:68876)
- salicylate + NADPH + ATP + H(+) = salicylaldehyde + AMP + diphosphate + NADP(+) (RHEA:68880)
- 3-hydroxybenzoate + NADPH + ATP + H(+) = 3-hydroxybenzaldehyde + AMP + diphosphate + NADP(+) (RHEA:68884)
- 2-methoxybenzoate + NADPH + ATP + H(+) = 2-methoxybenzaldehyde + AMP + diphosphate + NADP(+) (RHEA:68888)
- 3-methoxybenzoate + NADPH + ATP + H(+) = 3-methoxybenzaldehyde + AMP + diphosphate + NADP(+) (RHEA:68892)
- 4-hydroxybenzoate + NADPH + ATP + H(+) = 4-hydroxybenzaldehyde + AMP + diphosphate + NADP(+) (RHEA:68896)
- 4-methoxybenzoate + NADPH + ATP + H(+) = 4-methoxybenzaldehyde + AMP + diphosphate + NADP(+) (RHEA:68900)
- 3-phenylpropanoate + NADPH + ATP + H(+) = 3-phenylpropanal + AMP + diphosphate + NADP(+) (RHEA:68904)
- picolinate + NADPH + ATP + H(+) = picolinal + AMP + diphosphate + NADP(+) (RHEA:68908)

Enzymes curated in Swiss-Prot (2 proteins, 2 organisms):
- Neurospora crassa (strain ATCC 24698 / 74-OR23-1A / CBS 708.71 / DSM 1257 / FGSC 987): NCU05000, Carboxylic acid reductase (Q7RW48; physiological direction right-to-left; experimental; PMID:11946054, PMID:27917101, PMID:29515539, PMID:4389863)
- Nocardia iowensis: car, Carboxylic acid reductase (Q6RKB1; experimental; PMID:17102130, PMID:9171390)

Literature: PMID:9171390, PMID:17102130
